Pathway figure: Tannerella forsythia infection-induced calvarial bone and soft tissue transcriptional profiles
Paper: Tannerella forsythia infection-induced calvarial bone and soft tissue transcriptional profiles. V. Bakthavatchalu, et al. Mol Oral Microbiol. ;25(5):317-330. PMC3407412, F3
Text mining of the figure suggests these Homo sapiens genes: APC, CD2, CD80, CD28, CD86, CTLA4, TH, CD4, ITGAL, ITGB2, CD40, ICOS, ALCAM, CD6, CD226, CD22, PTPRC, SPN

Caption: Cell adhesion molecules pathway (immune system) containing genes differentially regulated by Tannerella forsythia in calvarial bone and soft tissue compared with sham-infected controls at P ≤ 0.05, adapted from PATHWAY EXPRESS and using the Kyoto Encyclopedia of Genes and Genomes nomenclature. Red indicates induction, blue indicates repression, and green indicates no change in gene expression. An arrow indicates a molecular interaction resulting in activation of dendritic cells, macrophages, T cells (T-cell receptor signaling pathway), and a line without an arrowhead indicates a molecular interaction resulting in inhibition.
